Dithiothreitol
Canis lupus familiaris, Comparative Toxicogenomics Database, MeSH D004229

Dithiothreitol metabolite results in increased expression of protein:
- HSPA5 (PMID 17416481)
